# Valine--tRNA ligase, mitochondrial (Valyl-tRNA synthetase 2, mitochondrial, VARS2, UniProt F1N6L1)

Organism: not recorded

## Reactions catalysed
Adenosine triphosphate + L-Valine + tRNA(Val) => Adenosine monophosphate + Pyrophosphate + L-Valyl-tRNA(Val)